MNXR130343: reaction in the MetaNetX namespace

Reaction: Isepamicin phosphate (MNXM168009) + ADP (MNXM40333) = ATP (MNXM3) + Isepamicin (USAN/INN) (MNXM738413)
Not balanced or not checked.
Compounds:
- Isepamicin phosphate (MNXM168009; sabiorkM:26307)
- ADP (MNXM40333; chebi:456216), C10H12N5O10P2, charge -3, SMILES NC1=NC=NC2=C1N=CN2[C@@H]1O[C@H](COP(=O)([O-])OP(=O)([O-])[O-])[C@@H](O)[C@H]1O
- ATP (MNXM3; chebi:30616), C10H12N5O13P3, charge -4, SMILES NC1=NC=NC2=C1N=CN2[C@@H]1O[C@H](COP(=O)([O-])OP(=O)([O-])OP(=O)([O-])[O-])[C@@H](O)[C@H]1O
- Isepamicin (USAN/INN) (MNXM738413; keggD:D02545), C22H43N5O12, charge 0, SMILES CN[C@@H]1[C@@H](O)[C@@H](O[C@@H]2[C@@H](O)[C@H](O[C@H]3O[C@H](CN)[C@@H](O)[C@H](O)[C@H]3O)[C@@H](N)C[C@H]2NC(=O)[C@@H](O)CN)OC[C@]1(C)O
EC numbers: 2.7.1

The same reaction in each source database:
- SABIO-RK 11245: ATP + Isepamicin = ADP + Isepamicin phosphate
